Automatic matches of the figure's words to Homo sapiens gene names (unchecked): TLR4, SMAD2, SMAD3, MYD88, SMAD4, NOX4, SIRT1

Caption: The schematic summarization for the signaling mechanisms of the antifibrotic effects of H2S. (a) H2S inhibits LPS-induced inflammation through the Toll-like receptor-NF κB signal transduction. (b) H2S ablates the activation of TGF-β1 and MAPK kinases pathway. (c) H2S regulates redox production by inhibiting the expression/activity of NOX4 in addition to direct reaction with some reactive oxygen species (ROS). Lastly, H2S is able to modulate cellular metabolism and homeostasis by activating AMPK and sirtuin 1.
Paper: Hydrogen Sulfide: A Therapeutic Candidate for Fibrotic Disease?. Kai Song, et al. Oxid Med Cell Longev. 2015;2015:458720. PMC4442291, F2
Pathway figure: Schematic summarization for the signaling mechanisms of the antifibrotic effects of H2S
